ZDHHC13 protein (gene ZDHHC13, UniProt A6QNQ5, BMDBP02520)

Organism: Bos taurus
Type: enzyme
General function: Involved in zinc ion binding

Associated metabolites:
Zinc